Nocardicin A biosynthesis, L-pHPG + arginine + serine => nocardicin A
KEGG module M00736
Class: Pathway modules > Biosynthesis of other secondary metabolites > Biosynthesis of beta-lactams

Reaction steps:
1) L-4-Hydroxyphenylglycine + L-Arginine + L-Serine => Nocardicin G. 5 ATP + 3 L-4-Hydroxyphenylglycine + L-Arginine + L-Serine + H2O <=> 5 AMP + 5 Diphosphate + Nocardicin G + L-4-Hydroxyphenylglycyl-L-arginine (R10880); catalysed by MbtH protein (mbtH, nocI, K05375), nocardicin nonribosomal peptide synthetase NocA (nocA, K19102), nocardicin nonribosomal peptide synthetase NocB (nocB, K19103).
2) Nocardicin G => Isonocardicin C. S-Adenosyl-L-methionine + Nocardicin G <=> 5'-Methylthioadenosine + Isonocardicin C (R10881, EC 2.5.1.38); catalysed by isonocardicin synthase (nat, K19104).
3) Isonocardicin C => Nocardicin C. Isonocardicin C <=> Nocardicin C (R10883, EC 5.1.1.14); catalysed by nocardicin-A epimerase (nocJ, K19105).
4) Nocardicin C => Nocardicin A. Nocardicin C + 4 Reduced ferredoxin + 4 H+ + 2 Oxygen <=> Nocardicin A + 4 Oxidized ferredoxin + 3 H2O (R10882, EC 1.14.15.43, 1.14.13.-); catalysed by nocardicin C N-oxygenase (nocL, K19106).
5) From the product of step 1: Nocardicin G => Nocardicin E. Nocardicin G <=> Nocardicin E (R10903).
6) Nocardicin E => Isonocardicin A. S-Adenosyl-L-methionine + Nocardicin E <=> 5'-Methylthioadenosine + Isonocardicin A (R03072, EC 2.5.1.38); catalysed by isonocardicin synthase (nat, K19104).
7) Isonocardicin A => Nocardicin A. Isonocardicin A <=> Nocardicin A (R03073, EC 5.1.1.14); catalysed by nocardicin-A epimerase (nocJ, K19105).

Required orthologs, block by block:
1) complex of nocardicin nonribosomal peptide synthetase NocA (nocA, K19102) + nocardicin nonribosomal peptide synthetase NocB (nocB, K19103) + MbtH protein (mbtH, nocI, K05375)
2) isonocardicin synthase (nat, K19104)
3) nocardicin-A epimerase (nocJ, K19105)
4) nocardicin C N-oxygenase (nocL, K19106)

Logical definition:
K19102+K19103+K05375 K19104 K19105 K19106

Organisms with the complete set:
* 4 genomes: Bacteria 4
* Including Actinosynnema mirum, Actinoalloteichus sp. GBA129-24, Actinoalloteichus fjordicus, Actinoalloteichus sp. AHMU CJ021

Pathways:
* Monobactam biosynthesis (map00261)
* Metabolic pathways (map01100)
* Biosynthesis of secondary metabolites (map01110)
